Conserved Transcriptional Regulatory Programs Underlying Rice and Barley Germination
Conserved Transcriptional Regulatory Programs Underlying Rice and Barley Germination. Li Lin, et al. PLoS One. 2014;9(2):e87261. PMC3928125, F4

The cBRs encoding G-proteins and 14-3-3 proteins (4A), proteins in ubiquitin dependent degradation pathways (4B), cysteine and serine proteases (4C), and alpha and beta amylases (4D) with diverse expression patterns were shown. Log2 of average fold changes in reference to dry seeds over the course of germination for each cBR was graphed. Dry, middle (Mid) and end (End) points of germination were indicated X-axis. The diagram of ubiquitin dependent degradation pathway was displayed in 4B.
